Reaction catalysed:
- ribostamycin + UDP-N-acetyl-alpha-D-glucosamine = 2'''-acetyl-6'''-hydroxyneomycin C + UDP + H(+)
Rhea reactions: ribostamycin + UDP-N-acetyl-alpha-D-glucosamine = 2'''-acetyl-6'''-hydroxyneomycin C + UDP + H(+) (RHEA:33951)
Cofactors recorded on its proteins: a divalent metal cation (1)
Pathways recorded on its proteins:
- Antibiotic biosynthesis; neomycin biosynthesis (1)

Swiss-Prot proteins (1 in 1 organisms):
- Streptomyces fradiae (Streptomyces roseoflavus): neoK (Q53U11)

This is EC 2.4.1.285, UDP-GlcNAc:ribostamycin N-acetylglucosaminyltransferase.
Class: Transferases (EC 2.-.-.-) > Glycosyltransferases (EC 2.4.-.-) > Hexosyltransferases (EC 2.4.1.-)
Comments:
- Involved in biosynthesis of the aminoglycoside antibiotic neomycin.
